Regulon: ManR regulon
Species: Aeromonas hydrophila subsp. hydrophila ATCC 7966
Database: RegPrecise 3
Biological process: Mannose utilization
Effector: Mannose-6-phosphate
Regulator family: LacI
Regulator locus tag: AHA_2344
Regulog: ManR - Psychromonadaceae/Aeromonadales
Regulator type: Transcription factor
Regulation mode: repressor
Size: 8 genes in 3 operons
Method: comparative genomics reconstruction; positions are relative to the first gene's start codon

Regulated operons:
Operon pgiA
  Site: GTGGTTAATGGATTAACCCT at -83 (score 5.7)
  pgiA (AHA_2345): Glucose-6-phosphate isomerase, archaeal (EC 5.3.1.9)
Operon manA1-manW-manX-manY-manZ-manA
  Sites: AAGGTATATCGATTAACCTT at -182 (score 6.5); CAGGTTAATCGATTTATCTC at -50 (score 6.3)
  manA1 (AHA_2343): Mannose-6-phosphate isomerase, class I
  manW (AHA_2342): Mannose-specific PTS, IIA component (EC 2.7.1.69)
  manX (AHA_2341): Mannose-specific PTS, IIB component (EC 2.7.1.69)
  manY (AHA_2340): Mannose-specific PTS, IIC component (EC 2.7.1.69)
  manZ (AHA_2339): Mannose-specific PTS, IID component (EC 2.7.1.69)
  manA (AHA_2338): Mannose-6-phosphate isomerase (EC 5.3.1.8)
Operon manR
  Sites: GAGATAAATCGATTAACCTG at -191 (score 6.3); AAGGTTAATCGATATACCTT at -59 (score 6.5)
  manR (AHA_2344): Mannose utilization transcriptional regulator ManR, LacI family
